ZNF525 (Homo sapiens): relations recorded in Comparative Toxicogenomics Database
Gene-to-gene relations here were derived automatically, often by joining two papers through a shared chemical. They need not mean that one gene acts on the other.

ZNF525 has its state changed by AQP7 [PMID 11972053, 32406909]; AQP9 [PMID 11972053, 19341753, 32406909]; AS3MT [PMID 28537708, 32406909]; CTSL [PMID 23968587, 32406909]; GSTO1 [PMID 16930657, 32406909]; PNP [PMID 12928150, 19248796, 32406909]; SLCO1B1 [PMID 16479312, 32406909].
ZNF525 is affected by Arsenic Trioxide [PMID 20458559]; Lactic Acid [PMID 30851411]; arsenite(3-) [PMID 32406909]; benzo[a]pyrene [PMID 27901495]; butanal [PMID 26079696, 30002397]; cisplatin [PMID 27594783]; heptanal [PMID 30002397]; hexanal [PMID 30002397]; nonanal [PMID 30002397]; octanal [PMID 30002397]; pentanal [PMID 30002397]; propanal [PMID 30002397]; sunitinib [PMID 31533062]; tanespimycin [PMID 31370342]; temozolomide [PMID 31758290].
ZNF525 is in a complex with G3BP1.